Data on one enzyme class from the literature (BRENDA) (part 2 of 5)
Reaction: GTP + IMP + L-aspartate = GDP + phosphate + N6-(1,2-dicarboxyethyl)-AMP

Cofactors:
- GTP; Cryptococcus neoformans, Escherichia coli, Pyrococcus horikoshii, Plasmodium falciparum [Blundell 2013, Vemparala 2011, Mehrotra 2012]

Metals and ions:
- Ba2+ (absolute requirement for divalent metal ions); Escherichia coli [Honzatko 1999a]
- Ba2+ (can replace Mg2+ with lower efficiency); Homo sapiens [Van der Weyden 1974]
- Ca2+ (14.1% of the activation relative to Mg2+); Rattus norvegicus [Matsuda 1980]
- Ca2+ (16.2% of the activation relative to Mg2+); Rattus norvegicus [Ogawa 1977]
- Ca2+ (absolute requirement for divalent metal ions); Escherichia coli [Honzatko 1999a]
- Ca2+ (can replace Mg2+ with lower efficiency); Homo sapiens, Escherichia coli [Van der Weyden 1974, Kang 1995]
- Co2+ (21.3% of the activation relative to Mg2+); Rattus norvegicus [Ogawa 1977]
- Co2+ (34.8% of the activation relative to Mg2+); Rattus norvegicus [Matsuda 1980]
- Co2+ (absolute requirement for divalent metal ions); Escherichia coli [Honzatko 1999a]
- Co2+ (can replace Mg2+ with lower efficiency); Homo sapiens [Van der Weyden 1974]
- Cu2+ (10.9% of the activation relative to Mg2+); Rattus norvegicus [Matsuda 1980]
- Cu2+ (absolute requirement for divalent metal ions); Escherichia coli [Honzatko 1999a]
- Mg2+; Rattus norvegicus [Ogawa 1977]
- Mg2+ (AdSS2 requires 2.0 mM Mg(acetate)2, AdSS1 requires 8.0 mM Mg(acetate)2); Mus musculus [Borza 2003]
- Mg2+ (absolute requirement for divalent metal ions, best activator); Escherichia coli [Honzatko 1999a]
- Mg2+ (active site Mg2+); Escherichia coli [Honzatko 1999c]
- Mg2+ (dependent on); Plasmodium falciparum [Raman 2004, Mehrotra 2012]
- Mg2+ (divalent cation required, maximal activity obtained with Mg2+); Homo sapiens [Van der Weyden 1974]
- Mg2+ (full activity in presence of Mg2+); Rattus norvegicus [Matsuda 1980]
- Mg2+ (required); Dictyostelium discoideum, Escherichia coli, Methanocaldococcus jannaschii, Cryptococcus neoformans [Jahngen 1984, Hou 1999, Mehrotra 2008, Blundell 2013]
- Mg2+ (requires Mg2+ for catalysis with maximum activity obtained at 15 mM magnesium acetate); Methanocaldococcus jannaschii [Mehrotra 2007]
- Mg2+ (two Mg2+ ions are required. The first metal ion is coordinated with beta-phosphoryl groups and gamma-phosphoryl groups of GTP to provide an electron sink, and the second one seems to interact with Asp in the enzyme active site. Km for Mg2+: 0.114 mM); Escherichia coli [Kang 1995]
- Mn2+ (37% of the activation relative to Mg2+); Rattus norvegicus [Matsuda 1980]
- Mn2+ (43.2% of the activation relative to Mg2+); Rattus norvegicus [Ogawa 1977]
- Mn2+ (absolute requirement for divalent metal ions); Escherichia coli [Honzatko 1999a]
- Mn2+ (can replace Mg2+ with lower efficiency); Homo sapiens, Escherichia coli [Van der Weyden 1974, Kang 1995]
- Ni2+ (can replace Mg2+ with lower efficiency); Homo sapiens [Van der Weyden 1974]

Activators (+):
- AMP (ASS expression is induced by AMP); Aspergillus nidulans [Oestreicher 2008]
- D-fructose 1,6 bisphosphate (binds to the Asp loop and induces a conformation that facilitates aspartate binding to the enzyme active site); Plasmodium falciparum [Mehrotra 2010]
- D-fructose 1,6-diphosphate (activates); Plasmodium falciparum [Raman 2004]
- NH4+ (ASS expression is induced rather than repressed by NH4); Aspergillus nidulans [Oestreicher 2008]

Inhibitors (-):
- GMP is not a strong inhibitor of AMPsS at physiological concentrations; Escherichia coli [Pimkin 2008]
- hydantocidin 5'-phosphate, GDP, HPO42-, and Mg2+ may represent a set of synergistic inhibitors even more effective than the combination of IMP, GDP, NO3-, and Mg2+; Escherichia coli [Poland 1996b]
- negligible inhibition by adenine nucleotides; Saccharomyces cerevisiae [Lipps 1999]
- not inhibited Mn2+; Plasmodium falciparum [Mehrotra 2012]
- overview; Azotobacter vinelandii, Bacillus subtilis, Escherichia coli, Gallus gallus, Homo sapiens, Leishmania donovani, Oryctolagus cuniculus, Rattus norvegicus, Schizosaccharomyces pombe, Sus scrofa, Triticum aestivum, Trypanosoma cruzi [Stayton 1983]
- (+)-Hydantocidin; Ocimum basilicum [Fonne-Pfister 1996]
- (NH4)2SO4 (25 mM); Leishmania donovani [Spector 1979]
- 2'-GMP; Leishmania donovani [Spector 1979]
- 2,4-dihydro-4-(beta-D-ribofuranosyl)-1,2,4(3H)-triazol-3-one; Abutilon theophrasti, Alopecurus myosuroides, Amaranthus retroflexus, Arabidopsis thaliana, Avena fatua, Echinochloa crus-galli, Helianthus annuus, Ipomoea hederacea, Setaria faberi [Schmitzer 2000]
- 2-mercaptosuccinate; Azotobacter vinelandii [Markham 1977]
- 3',5'-cyclic GMP; Oryctolagus cuniculus, Homo sapiens [Spector 1976, Van der Weyden 1974]
- 3'-GMP; Leishmania donovani [Spector 1979]
- 4-Oxo-2-aminopentanoic acid (i.e. 2-oxonorvaline, poor); Azotobacter vinelandii [Porter 1983]
- 5,5'-dithiobis(2-nitrobenzoate); Oryctolagus cuniculus [Muirhead 1974]
- 5-amino-4-(N-succinocarboxamide)imidazole ribonucleotide; Saccharomyces cerevisiae [Ryzhova 1998]
- 5-amino-4-carbamoyl-imidazole ribonucleotide; Saccharomyces cerevisiae [Ryzhova 1998]
- 6-(4-bromo-2,3-dioxobutyl)thioadenosine 5'-monophosphate; Escherichia coli [Lee 1999]
- 6-mercaptopurine ribonucleotide; Homo sapiens [Van der Weyden 1974]
- 6-mercaptopurine riboside 5'-phosphate; Escherichia coli [Stayton 1983]
- 6-Thio-GMP; Leishmania donovani, Oryctolagus cuniculus [Spector 1979, Spector 1976]
- 6-thio-IMP; Oryctolagus cuniculus [Spector 1976]
- 8-Aza-7-deaza-GMP; Leishmania donovani [Spector 1979]
- 8-Aza-7-deaza-GMP (competitive with respect to GTP); Oryctolagus cuniculus [Spector 1976]
- 8-aza-GMP; Leishmania donovani [Spector 1979]
- 8-aza-GMP (competitive with respect to GTP); Oryctolagus cuniculus [Spector 1976]
- 8-Aza-IMP; Oryctolagus cuniculus [Spector 1976]
- acyclo-GMP; Leishmania donovani [Spector 1979]
- adenosine 3',5'-AMP; Homo sapiens [Van der Weyden 1974]
- adenylosuccinate; Escherichia coli, Homo sapiens, Oryctolagus cuniculus, Rattus norvegicus, Saccharomyces cerevisiae, Mus musculus [Stayton 1983, Ogawa 1977, Muirhead 1974, Lipps 1999, Borza 2003]
- adenylosuccinate (competitive inhibitor of IMP, noncompetitive inhibitor of GTP and aspartate); Methanocaldococcus jannaschii [Mehrotra 2007]
- adenylosuccinate (competitive versus IMP, non-competitive versus GTP and aspartate); Plasmodium falciparum [Raman 2004]
- adenylosuccinate (competitive with respect to IMP); Homo sapiens [Van der Weyden 1974]
- adenylosuccinate (feedback inhibition); Mus musculus [Iancu 2002]
- ADP; Rattus norvegicus, Homo sapiens [Matsuda 1980, Van der Weyden 1974]
- allopurinol nucleotide; Oryctolagus cuniculus [Spector 1976]
- AMP; Rattus norvegicus, Oryctolagus cuniculus, Azotobacter vinelandii, Schizosaccharomyces pombe, Saccharomyces cerevisiae [Matsuda 1980, Fischer 1978, Markham 1977, Matsuda 1977, Muirhead 1974, Nagy 1973, Lipps 1999]
- AMP (competitive versus IMP, non-competitive versus GTP and non-competitive versus aspartate); Plasmodium falciparum [Raman 2004]
- AMP (competitive with respect to IMP); Homo sapiens [Van der Weyden 1974]
- AMP (competitive with respect to IMP and noncompetitive with GTP and aspartate); Methanocaldococcus jannaschii [Mehrotra 2007]
- AMP (feedback inhibition); Mus musculus [Iancu 2002]
- AMP (inhibits the acidic isozyme competitively, weak inhibition of the basic isozyme noncompetitively); Mus musculus [Borza 2003]
- arabinosyl-GMP; Leishmania donovani [Spector 1979]
- arabinosyl-GMP (beta-D-arabinosyl-GMP, competitive with respect to GTP); Oryctolagus cuniculus [Spector 1976]
- argininosuccinate; Rattus norvegicus, Oryctolagus cuniculus [Ogawa 1977, Muirhead 1974]
- arsenate; Oryctolagus cuniculus [Muirhead 1974]
- aspartate analogs; Saccharomyces cerevisiae [Ryzhova 1998]
- ATP; Saccharomyces cerevisiae [Lipps 1999]
- beta,gamma-5'-Guanylylmethylene diphosphate; Escherichia coli [Stayton 1983]
- Ca2+ (in presence of Mg2+); Rattus norvegicus [Matsuda 1980]
- Carbamoylphosphate; Rattus norvegicus [Ogawa 1977]
- Cd2+ (in presence of Mg2+); Rattus norvegicus [Matsuda 1980]
- CDP; Homo sapiens [Van der Weyden 1974]
- Cl-; Azotobacter vinelandii [Markham 1977]
- Cl- (weak inhibitor); Saccharomyces cerevisiae [Lipps 1999]
- Cl3CCO2-; Azotobacter vinelandii [Markham 1977]
- CMP; Homo sapiens [Van der Weyden 1974]
- Cu2+ (complete loss in activity within 4 h at 0.5 mM); Plasmodium falciparum [Mehrotra 2012]
- Cu2+ (in presence of Mg2+); Rattus norvegicus [Matsuda 1980]
- cyanoalanine (poor); Azotobacter vinelandii [Porter 1983]
- cyclic GMP; Leishmania donovani [Spector 1979]
- cysteine (poor); Azotobacter vinelandii [Porter 1983]
- cysteine sulfonate (poor); Azotobacter vinelandii [Porter 1983]
- D-fructose 1,6 bisphosphate (competitive with IMP and noncompetitive against GTP); Methanocaldococcus jannaschii [Mehrotra 2007]
- D-fructose 1,6-bisphosphate (inhibits both isozymes competitively); Mus musculus [Borza 2003]
- dAMP; Homo sapiens [Van der Weyden 1974]
- dCMP; Homo sapiens [Van der Weyden 1974]
- dGDP; Homo sapiens [Van der Weyden 1974]
- dGMP; Homo sapiens [Van der Weyden 1974]
- dGMP (2'-dGMP); Leishmania donovani, Oryctolagus cuniculus [Spector 1979, Spector 1976]
- dGTP; Rattus norvegicus [Matsuda 1980]
- Formycin B monophosphate; Dictyostelium discoideum [Jahngen 1984]
- fructose 1,6-diphosphate; Oryctolagus cuniculus [Stayton 1983, Fischer 1978]
- fructose 1,6-diphosphate (basic type M isozym more strongly inhibited than acidic type L isozym); Rattus norvegicus [Stayton 1983]
- fumarate; Azotobacter vinelandii, Escherichia coli [Markham 1977, Gorrell 2002]
- GDP; Escherichia coli, Homo sapiens, Oryctolagus cuniculus, Rattus norvegicus, Mus musculus, Bacillus subtilis, Oryza sativa [Stayton 1983, Matsuda 1980, Fischer 1978, Muirhead 1974, Poland 1996b, Borza 2003, Nomura 2014]
- GDP (competitive inhibitor of GTP, noncompetitive inhibitor with IMP and aspartate); Methanocaldococcus jannaschii [Mehrotra 2007]
- GDP (competitive with respect to GTP); Homo sapiens [Van der Weyden 1974]
- GDP (uncompetitive versus IMP, competitive versus GTP and non-competitive versus aspartate); Plasmodium falciparum [Raman 2004]
- GMP; Rattus norvegicus, Oryctolagus cuniculus, Schizosaccharomyces pombe, Mus musculus [Matsuda 1980, Matsuda 1977, Spector 1976, Nagy 1973, Borza 2003]
- GMP (and analogs); Leishmania donovani [Spector 1979]
- GMP (competitive with respect to GTP); Homo sapiens [Van der Weyden 1974]
- GMP (competitive with respect to GTP and noncompetitive with IMP and aspartate); Methanocaldococcus jannaschii [Mehrotra 2007]
- GMP (potent inhibitor, competitive inhibition towards IMP); Saccharomyces cerevisiae [Lipps 1999]
- GMP (uncompetitive versus IMP, competitive versus GTP and non-competitive versus aspartate); Plasmodium falciparum [Raman 2004]
- guanosine; Rattus norvegicus [Matsuda 1980]
- guanosine 5'-(beta,gamma-imino)triphosphate; Dictyostelium discoideum [Jahngen 1984]
- guanosine 5'-diphosphate; Escherichia coli [Hou 1999]
- Guanosine 5'-diphosphate-3'-diphosphate (competitive with respect to GTP and noncompetitive with respect to L-Asp and IMP); Escherichia coli [Stayton 1979]
- Guanosine 5'-O-[S-(4-bromo-2,3-dioxobutyl)thio]phosphate; Escherichia coli [Moe 1996]
- Hadacidin; Azotobacter vinelandii, Escherichia coli, Rattus norvegicus, Homo sapiens, Mus musculus, Plasmodium falciparum [Stayton 1983, Matsuda 1980, Poland 1996b, Poland 1997, Honzatko 1999a, Honzatko 1999c, Hou 1999, Iancu 2002, Hou 2002, Eaazhisai 2004, Iancu 2006]
- Hadacidin (5 mM, 100% inhibition); Dictyostelium discoideum [Jahngen 1984]
- Hadacidin (uncompetitive versus IMP and GTP, competitive versus aspartate); Plasmodium falciparum [Raman 2004]
- HCO2-; Azotobacter vinelandii [Markham 1977]
- Hg2+ (reversed by addition of DTT); Rattus norvegicus [Matsuda 1980]
- homocysteine (poor); Azotobacter vinelandii [Porter 1983]
- Hydantocidin 5'-phosphate; Arabidopsis thaliana, Zea mays [Siehl 1996]
- hydroxylamine; Saccharomyces cerevisiae [Ryzhova 1998]
- I-; Azotobacter vinelandii [Markham 1977]
- IDP; Rattus norvegicus, Homo sapiens [Matsuda 1980, Van der Weyden 1974]
- IMP; Escherichia coli [Poland 1996b]
- IMP (competitive inhibition of the acidic isozyme, noncompetitive of the basic isozyme); Mus musculus [Borza 2003]
- IMP (inhibits the enzyme activity at subsaturating GTP concentrations); Methanocaldococcus jannaschii [Mehrotra 2007]
- KCl (75 mM); Leishmania donovani [Spector 1979]
- Maleate; Azotobacter vinelandii, Escherichia coli [Markham 1977, Gorrell 2002]
- methionine sulfone (poor); Azotobacter vinelandii [Porter 1983]
- Mn2+ (in presence of Mg2+); Rattus norvegicus [Matsuda 1980]
- N-(Thiocarboxy)-L-aspartic anhydride (5 mM, 27.5% inhibition); Dictyostelium discoideum [Jahngen 1984]
- N-Acetyl-5'-phosphohydantocidin; Arabidopsis thaliana, Zea mays [Siehl 1996]
- N-Acetyl-N-hydroxyglycine (5 mM, 72.9% inhibition); Dictyostelium discoideum [Jahngen 1984]
- N-acetylglycine (5 mM, 51.2% inhibition); Dictyostelium discoideum [Jahngen 1984]
- N-benzoylglycine (5 mM, 6% inhibition); Dictyostelium discoideum [Jahngen 1984]
- N-formyl-N-hydroxyglycine (i.e. hadacidin. competitive inhibitor of aspartate, showed uncompetitive inhibition with IMP and GTP); Methanocaldococcus jannaschii [Mehrotra 2007]
- N-formylglycine (5 mM, 61.1% inhibition); Dictyostelium discoideum [Jahngen 1984]
- N-Hydroxyaspartate (poor); Azotobacter vinelandii [Porter 1983]
- N-hydroxyglycine (5 mM, 49.3% inhibition); Dictyostelium discoideum [Jahngen 1984]
- N-methylaspartate (poor); Azotobacter vinelandii [Porter 1983]
- NO2-; Azotobacter vinelandii [Markham 1977]
- NO3-; Azotobacter vinelandii, Escherichia coli [Markham 1977, Poland 1996b]
- nucleotides (acidic type L isozyme more strongly inhibited than basic type M isozyme); Rattus norvegicus [Stayton 1983]
- oligonucleotides (inhibition by single-stranded autonomously replicating sequences, highly specific inhibition by a 44-base DNA oligonucleotide carrying the autonomously replicating sequences core consensus sequence); Saccharomyces cerevisiae [Gallert 1996]
- oxaloacetate; Azotobacter vinelandii [Markham 1977]
- Pb2+ (in presence of Mg2+); Rattus norvegicus [Matsuda 1980]
- PCMB; Rattus norvegicus [Matsuda 1980, Ogawa 1977]
- Phenylglyoxal (GTP or IMP partially protect); Escherichia coli [Dong 1991]
- phosphate; Azotobacter vinelandii, Rattus norvegicus, Oryctolagus cuniculus [Markham 1977, Ogawa 1977, Muirhead 1974]
- phosphate (competitive with aspartate); Plasmodium falciparum [Mehrotra 2010]
- phosphate (potent inhibitor, biphasic inhibition, competitive with IMP and noncompetitive with GTP); Methanocaldococcus jannaschii [Mehrotra 2007]
- phosphoenolpyruvate; Leishmania donovani [Spector 1979]
- ppGpp; Bacillus subtilis, Escherichia coli, Oryza sativa [Nomura 2014]
- SCN- (i.e. thiocyanate); Azotobacter vinelandii [Markham 1977]
- SO32-; Azotobacter vinelandii [Markham 1977]
- SO42-; Rattus norvegicus, Oryctolagus cuniculus [Ogawa 1977, Muirhead 1974]
- succinate; Azotobacter vinelandii, Escherichia coli, Homo sapiens, Rattus norvegicus [Stayton 1983, Markham 1977, Ogawa 1977, Van der Weyden 1974, Gorrell 2002]
- succinate (poor inhibitor); Escherichia coli [Honzatko 1999c]
- TDP; Homo sapiens [Van der Weyden 1974]
- TMP; Homo sapiens [Van der Weyden 1974]
- UDP; Homo sapiens [Van der Weyden 1974]
- UMP; Homo sapiens [Van der Weyden 1974]
- XMP; Rattus norvegicus, Oryctolagus cuniculus [Matsuda 1980, Spector 1976]
- XMP (competitive with respect to IMP); Homo sapiens [Van der Weyden 1974]
- Zn2+ (in presence of Mg2+); Rattus norvegicus [Matsuda 1980]

Ki:
- 0.00032 mM for Hadacidin (reaction with IMP); Mus musculus [Iancu 2006]
- 0.00049 mM for Hadacidin (22°C, reaction with IMP); Escherichia coli [Iancu 2006]
- 0.005 mM for GDP (isoform AdSS1, pH 7.7, 30°C); Oryza sativa [Nomura 2014]
- 0.0053 mM for GDP (pH 7.5); Plasmodium falciparum [Raman 2004]
- 0.0061 mM for ppGpp (isoform AdSS2, pH 7.7, 30°C); Oryza sativa [Nomura 2014]
- 0.0062 mM for GDP (pH 7.7, 30°C); Bacillus subtilis [Nomura 2014]
- 0.0067 mM for GDP (isoform AdSS2, pH 7.7, 30°C); Oryza sativa [Nomura 2014]
- 0.007 mM for GDP (pH 6.0, 70°C, competitive inhibition of GTP); Methanocaldococcus jannaschii [Mehrotra 2007]
- 0.007 mM for ppGpp (pH 7.7, 30°C); Bacillus subtilis [Nomura 2014]
- 0.0094 mM for adenylosuccinate (pH 6.0, 70°C, competitive inhibition of IMP); Methanocaldococcus jannaschii [Mehrotra 2007]
- 0.01 mM for Hadacidin; Escherichia coli [Honzatko 1999c]
- 0.0105 mM for N-formyl-N-hydroxyglycine (pH 6.0, 70°C, competitive inhibition of asparate); Methanocaldococcus jannaschii [Mehrotra 2007]
- 0.011 mM for ppGpp (isoform AdSS1, pH 7.7, 30°C); Oryza sativa [Nomura 2014]
- 0.012 mM for GDP (pH 7.7, 30°C); Escherichia coli [Nomura 2014]
- 0.012 mM for GMP (pH 6.7, 22°C, AdSS1); Mus musculus [Borza 2003]
- 0.0137 mM for GMP (pH 6.0, 70°C, noncompetitive inhibition of GTP); Methanocaldococcus jannaschii [Mehrotra 2007]
- 0.014 mM for GMP (pH 6.7, 22°C, AdSS2); Mus musculus [Borza 2003]
- 0.014 mM for Hadacidin (reaction with 2'-dIMP); Mus musculus [Iancu 2006]
- 0.016 mM for adenylosuccinate (pH 6.7, 22°C, AdSS2); Mus musculus [Borza 2003]
- 0.016 mM for D-fructose 1,6-bisphosphate (pH 6.7, 22°C, AdSS1, noncompetitive inhibition relative to IMP); Mus musculus [Borza 2003]
- 0.017 mM for Hadacidin (22°C, reaction with 2'-dIMP); Escherichia coli [Iancu 2006]
- 0.019 mM for D-fructose 1,6-bisphosphate (pH 6.7, 22°C, AdSS2, noncompetitive inhibition relative to IMP); Mus musculus [Borza 2003]
- 0.019 mM for GDP (pH 6.7, 22°C, AdSS1); Mus musculus [Borza 2003]
- 0.019 mM for GMP (pH 7.5); Plasmodium falciparum [Raman 2004]
- 0.021 mM for adenylosuccinate (pH 6.7, 22°C, AdSS1); Mus musculus [Borza 2003]
- 0.0264 mM for N-formyl-N-hydroxyglycine (pH 6.0, 70°C, uncompetitive inhibition of IMP); Methanocaldococcus jannaschii [Mehrotra 2007]
- 0.0269 mM for N-formyl-N-hydroxyglycine (pH 6.0, 70°C, uncompetitive inhibition of GTP); Methanocaldococcus jannaschii [Mehrotra 2007]
- 0.029 mM for adenylosuccinate (pH 7.5); Plasmodium falciparum [Raman 2004]
- 0.03 mM for GDP (pH 6.7, 22°C, AdSS2); Mus musculus [Borza 2003]
- 0.04 mM for fumarate (pH 7.7, 25°C, mutant V273N); Escherichia coli [Gorrell 2002]
- 0.0406 mM for 6-(4-bromo-2,3-dioxobutyl)thioadenosine 5'-monophosphate (pH 7.0, 25°C); Escherichia coli [Lee 1999]
- 0.0426 mM for adenylosuccinate (pH 6.0, 70°C, noncompetitive inhibition of aspartate); Methanocaldococcus jannaschii [Mehrotra 2007]
- 0.0429 mM for adenylosuccinate (pH 6.0, 70°C, noncompetitive inhibition of GTP); Methanocaldococcus jannaschii [Mehrotra 2007]
- 0.046 mM for D-fructose 1,6-bisphosphate (pH 6.7, 22°C, AdSS1); Mus musculus [Borza 2003]
- 0.05 mM for ppGpp (pH 7.7, 30°C); Escherichia coli [Nomura 2014]
- 0.057 mM for GMP (pH 8.0, 25°C); Saccharomyces cerevisiae [Lipps 1999]
- 0.0582 mM for AMP (pH 6.0, 70°C, competitive inhibition of IMP); Methanocaldococcus jannaschii [Mehrotra 2007]
- 0.059 mM for AMP (pH 6.7, 22°C, AdSS2); Mus musculus [Borza 2003]
- 0.063 mM for D-fructose 1,6-bisphosphate (pH 6.7, 22°C, AdSS1, noncompetitive inhibition relative to GTP); Mus musculus [Borza 2003]
- 0.066 mM for AMP (pH 7.5); Plasmodium falciparum [Raman 2004]
- 0.078 mM for Maleate (pH 7.7, 25°C, mutant V273T); Escherichia coli [Gorrell 2002]
- 0.08 mM for succinate (pH 7.7, 25°C, mutant V273T); Escherichia coli [Gorrell 2002]
- 0.081 mM for D-fructose 1,6-bisphosphate (pH 6.7, 22°C, AdSS1, noncompetitive inhibition relative to L-aspartate); Mus musculus [Borza 2003]
- 0.0821 mM for GDP (pH 6.0, 70°C, noncompetitive inhibition of aspartate); Methanocaldococcus jannaschii [Mehrotra 2007]
- 0.0822 mM for GDP (pH 6.0, 70°C, noncompetitive inhibition of IMP); Methanocaldococcus jannaschii [Mehrotra 2007]
- 0.11 mM for GMP (pH 6.0, 70°C, noncompetitive inhibition of IMP); Methanocaldococcus jannaschii [Mehrotra 2007]
- 0.12 mM for GMP (pH 6.0, 70°C, noncompetitive inhibition of asparate); Methanocaldococcus jannaschii [Mehrotra 2007]
- 0.128 mM for D-fructose 1,6-bisphosphate (pH 6.7, 22°C, AdSS2); Mus musculus [Borza 2003]
- 0.18 mM for fumarate (pH 7.7, 25°C, mutant V273A); Escherichia coli [Gorrell 2002]
- 0.21 mM for Maleate (pH 7.7, 25°C, mutant V273N); Escherichia coli [Gorrell 2002]
- 0.324 mM for AMP (pH 6.0, 70°C, noncompetitive inhibition of aspartate); Methanocaldococcus jannaschii [Mehrotra 2007]
- 0.4 mM for D-fructose 1,6-bisphosphate (pH 6.7, 22°C, AdSS2, noncompetitive inhibition relative to GTP); Mus musculus [Borza 2003]
- 0.402 mM for AMP (pH 6.0, 70°C, noncompetitive inhibition of GTP); Methanocaldococcus jannaschii [Mehrotra 2007]
- 0.64 mM for fumarate (pH 7.7, 25°C, mutant V273T); Escherichia coli [Gorrell 2002]
- 0.67 mM for D-fructose 1,6-bisphosphate (pH 6.7, 22°C, AdSS2, noncompetitive inhibition relative to L-aspartate); Mus musculus [Borza 2003]
- 0.7 mM for AMP (pH 6.7, 22°C, AdSS1); Mus musculus [Borza 2003]
- 0.89 mM for succinate (pH 7.7, 25°C, wild-type); Escherichia coli [Gorrell 2002]
- 1 mM for Maleate (pH 7.7, 25°C, mutant V273A); Escherichia coli [Gorrell 2002]
- 1 mM for succinate; Escherichia coli [Honzatko 1999c]
- 1.5 mM for D-fructose 1,6 bisphosphate (pH 6.0, 70°C, competitive inhibition of IMP); Methanocaldococcus jannaschii [Mehrotra 2007]
- 1.9 mM for phosphate (pH 6.0, 70°C, competitive inhibition of IMP); Methanocaldococcus jannaschii [Mehrotra 2007]
- 2.7 mM for adenylosuccinate (pH 8.0, 25°C); Saccharomyces cerevisiae [Lipps 1999]
- 28 mM for phosphate (pH 7.0, 37°C); Plasmodium falciparum [Mehrotra 2010]
- 3.1 mM for Maleate (pH 7.7, 25°C, wild-type); Escherichia coli [Gorrell 2002]
- 4 mM for ATP (pH 8.0, 25°C); Saccharomyces cerevisiae [Lipps 1999]
- 4.8 mM for D-fructose 1,6 bisphosphate (pH 6.0, 70°C, competitive inhibition of GTP); Methanocaldococcus jannaschii [Mehrotra 2007]
- 6 mM for AMP (pH 8.0, 25°C); Saccharomyces cerevisiae [Lipps 1999]
- 8 mM for Cl- (pH 8.0, 25°C); Saccharomyces cerevisiae [Lipps 1999]
- 8.3 mM for phosphate (pH 6.0, 70°C, competitive inhibition of GTP); Methanocaldococcus jannaschii [Mehrotra 2007]

Enzyme: EC 6.3.4.4: adenylosuccinate synthase.

References:
[Jahngen 1984] Jahngen, E.G.E.; Rossomando, E.F. Adenylosuccinate synthetase from Dictyostelium discoideum: effects of hadacidin analogs and binding of [14C]hadacidin (1984), Arch. Biochem. Biophys., 229, 145-154.
[Stayton 1983] Stayton, M.M.; Rudolph, F.B.; Fromm, H.J. Regulation, genetics, and properties of adenylosuccinate synthetase (1983), Curr. Top. Cell. Regul., 22, 103-141.
[Porter 1983] Porter, D.J.T.; Rudie, N.G.; Bright, H.J. Nitro analogs of substrates for adenylosuccinate synthetase and adenylosuccinate lyase (1983), Arch. Biochem. Biophys., 225, 157-163.
[Matsuda 1980] Matsuda, Y.; Shimura, K.; Shiraki, H.; Nakagawa, H. Purification and properties of adenylosuccinate synthetase from Yoshida sarcoma ascites tumor cells (1980), Biochim. Biophys. Acta, 616, 340-350.
[Spector 1979] Spector, T.; Jones, T.E.; Elion, G.B. Specificity of adenylosuccinate synthetase and adenylosuccinate lyase from Leishmania donovani. Selective amination of an antiprotozoal agent (1979), J. Biol. Chem., 254, 8422-8426.
[Stayton 1979] Stayton, M.M.; Fromm, H.J. Guanosine 5'-diphosphate-3'-diphosphate inhibition of adenylosuccinate synthetase (1979), J. Biol. Chem., 254, 2579-2581.
[Fischer 1978] Fischer, H.E.; Muirhead, K.M.; Bishop, S.H. Adenylosuccinate synthetase (rabbit muscle, heart, and liver) (1978), Methods Enzymol., 51, 207-213.
[Markham 1977] Markham, G.D.; Reed, G.H. Adenylosuccinate synthetase from Azotobacter vinelandii: purification, properties and steady-state kinetics (1977), Arch. Biochem. Biophys., 184, 24-35.
[Matsuda 1977] Matsuda, Y.; Ogawa, H.; Fukutome, S.; Shiraki, H.; Nakagawa, H. Adenylosuccinate synthetase in rat liver: the existence of two types and their regulatory roles (1977), Biochem. Biophys. Res. Commun., 78, 766-771.
[Ogawa 1977] Ogawa, H.; Shiraki, H.; Matsuda, Y.; Kakiuchi, K.; Nakagawa, H. Purification, crystallization, and properties of adenylosuccinate synthetase from rat skeletal muscle (1977), J. Biochem., 81, 859-869.
[Spector 1976] Spector, T.; Miller, R.L. Mammalian adenylosuccinate synthetase. Nucleotide monophosphate substrates and inhibitors (1976), Biochim. Biophys. Acta, 445, 509-517.
[Van der Weyden 1974] Van der Weyden, M.B.; Kelly, W.N. Human adenylosuccinate synthetase. Partial purification, kinetic and regulatory properties of the enzyme from placenta (1974), J. Biol. Chem., 249, 7282-7289.
[Muirhead 1974] Muirhead, K.M.; Bishop, S.H. Purification of adenylosuccinate synthetase from rabbit skeletal muscle (1974), J. Biol. Chem., 249, 459-464.
[Nagy 1973] Nagy, M.; Djembo-Taty, M.; Heslot, H. Regulation of the biosynthesis of purine nucleotides in Schizosaccharomyces pombe. II. Kinetic studies of adenylosuccinate synthetase (1973), Biochim. Biophys. Acta, 309, 1-10.
[Fonne-Pfister 1996] Fonne-Pfister, R.; Chemla, P.; Ward, E.; Girardet, M.; Kreuz, K.E.; Honzatko, R.B.; Fromm, H.J.; Schär, H.P.; Grutter, M.G.; Cowan-Jacob, S.W. The mode of action and the structure of a herbicide in the complex with its target: binding of activated hydantocidin to the feedback regulation site of adenylosuccinate synthetase (1996), Proc. Natl. Acad. Sci. USA, 93, 9431-9436.
[Moe 1996] Moe, O.A.; Baker-Malcolm, J.F.; Wang, W.; Kang, C.; Fromm, H.J.; Colman, R.F. Involvement of arginine 143 in nucleotide substrate binding at the active site of adenylosuccinate synthetase from Escherichia coli (1996), Biochemistry, 35, 9024-9033.
[Poland 1996b] Poland, B.W.; Lee, S.F.; Subramanian, M.V.; Siehl, D.L.; Anderson, R.J.; Fromm, H.J.; Honzatko, R.B. Refined crystal structure of adenylsuccinate synthetase from Escherichia coli complexed with hydantocidin 5'-phosphate, GDP, HPO42-, Mg2+, and hadacidin (1996), Biochemistry, 35, 15753-15759.
[Poland 1997] Poland, B.W.; Bruns, C.; Fromm, H.J.; Honzatko, R.B. Entrapment of 6-thiophosphoryl-IMP in the active site of crystalline adenylosuccinate synthetase from Escherichia coli (1997), J. Biol. Chem., 272, 15200-15205.
[Dong 1991] Dong, Q.; Liu, F.; Myers, A.M.; Fromm, H.J. Evidence for an arginine residue as the substrate binding site of Escherichia coli adenylosuccinate synthetase as studied by chemical modification and site-directed mutagenesis (1991), J. Biol. Chem., 266, 12228-12233.
[Kang 1995] Kang, C.; Fromm, H.J. Identification of a essential second metal ion in the reaction mechanism of Escherichia coli adenylosuccinate synthetase (1995), J. Biol. Chem., 270, 15539-15544.
[Gallert 1996] Gallert, K.C.; Ohanjan, T.; Daignan-Fornier, B.; Lottspeich, F.; Krauss, G. Enzymatic properties and inhibition by single-stranded autonomously replicating sequences of adenylosuccinate synthase from Saccharomyces cerevisiae (1996), Eur. J. Biochem., 239, 487-493.
[Siehl 1996] Siehl, D.L.; Subramanian, M.V.; Walters, E.W.; Lee, S.F.; Anderson, R.J.; Toschi, A.G. Adenylosuccinate synthetase: site of action of hydantocidin, a microbial phytotoxin (1996), Plant Physiol., 110, 753-758.
[Honzatko 1999a] Honzatko, R.B.; Stayton, M.M.; Fromm, H.J. Adenylosuccinate synthetase: Recent developments (1999), Adv. Enzymol. Relat. Areas Mol. Biol., 73, 57-102.
[Honzatko 1999c] Honzatko, R.B.; Fromm, H.J. Structure-function studies of adenylosuccinate synthetase from Escherichia coli (1999), Arch. Biochem. Biophys., 370, 1-8.
[Lipps 1999] Lipps, G.; Krauss, G. Adenylosuccinate synthase from Saccharomyces cerevisiae: homologous overexpression, purification and characterization of the recombinant protein (1999), Biochem. J., 341, 537-543.
[Lee 1999] Lee, P.; Gorrell, A.; Fromm, H.J.; Colman, R.F. Implication of arginine-131 and arginine-303 in the substrate site of adenylosuccinate synthetase of Escherichia coli by affinity labeling with 6-(4-bromo-2,3-dioxobutyl)thioadenosine 5'-monophosphate (1999), Biochemistry, 38, 5754-5763.
[Ryzhova 1998] Ryzhova, T.A.; Andreichuk, Y.V.; Domkin, V.D. Adenylosuccinate synthetase of the yeast Saccharomyces cerevisiae: purification and properties (1998), Biochemistry, 63, 650-656.
[Hou 1999] Hou, Z.; Cashel, M.; Fromm, H.J.; Honzatko, R.B. Effectors of the stringent response target the active site of Escherichia coli adenylosuccinate synthetase (1999), J. Biol. Chem., 274, 17505-17510.
[Iancu 2002] Iancu, C.V.; Borza, T.; Fromm, H.J.; Honzatko, R.B. Feedback inhibition and product complexes of recombinant mouse muscle adenylosuccinate synthetase (2002), J. Biol. Chem., 277, 40536-40543.
[Hou 2002] Hou, Z.; Wang, W.; Fromm, H.J.; Honzatko, R.B. IMP alone organizes the active site of adenylosuccinate synthetase from Escherichia coli (2002), J. Biol. Chem., 277, 5970-5976.
[Gorrell 2002] Gorrell, A.; Wang, W.; Underbakke, E.; Hou, Z.; Honzatko, R.B.; Fromm, H.J. Determinants of L-L-aspartate and IMP recognition in Escherichia coli adenylosuccinate synthetase (2002), J. Biol. Chem., 277, 8817-8821.
[Borza 2003] Borza, T.; Iancu, C.V.; Pike, E.; Honzatko, R.B.; Fromm, H.J. Variations in the response of mouse isozymes of adenylosuccinate synthetase to inhibitors of physiological relevance (2003), J. Biol. Chem., 278, 6673-6679.
[Eaazhisai 2004] Eaazhisai, K.; Jayalakshmi, R.; Gayathri, P.; Anand, R.P.; Sumathy, K.; Balaram, H.; Murthy, M.R. Crystal structure of fully ligated adenylosuccinate synthetase from Plasmodium falciparum (2004), J. Mol. Biol., 335, 1251-1264.
[Schmitzer 2000] Schmitzer, P.R.; Graupner, P.R.; Chapin, E.L.; Fields, S.C.; Gilbert, J.R.; Gray, J.A.; Peacock, C.L.; Gerwick, B.C. Ribofuranosyl triazolone: A natural product herbicide with activity on adenylosuccinate synthetase following phosphorylation (2000), J. Nat. Prod., 63, 777-781.
[Raman 2004] Raman, J.; Mehrotra, S.; Anand, R.P.; Balaram, H. Unique kinetic mechanism of Plasmodium falciparum adenylosuccinate synthetase (2004), Mol. Biochem. Parasitol., 138, 1-8.
[Iancu 2006] Iancu, C.V.; Zhou, Y.; Borza, T.; Fromm, H.J.; Honzatko, R.B. Cavitation as a mechanism of substrate discrimination by adenylosuccinate synthetases (2006), Biochemistry, 45, 11703-11711.
[Pimkin 2008] Pimkin, M.; Markham, G.D. The CBS subdomain of inosine 5-monophosphate dehydrogenase regulates purine nucleotide turnover (2008), Mol. Microbiol., 68, 342-359.
[Mehrotra 2008] Mehrotra, S.; Balaram, H. Methanocaldococcus jannaschii adenylosuccinate synthetase: Studies on temperature dependence of catalytic activity and structural stability (2008), Biochim. Biophys. Acta, 1784, 2019-2028.
[Oestreicher 2008] Oestreicher, N.; Ribard, C.; Scazzocchio, C. The nadA gene of Aspergillus nidulans, encoding adenine deaminase, is subject to a unique regulatory pattern (2008), Fungal Genet. Biol., 45, 760-775.
[Mehrotra 2010] Mehrotra, S.; Mylarappa, B.N.; Iyengar, P.; Balaram, H. Studies on active site mutants of P. falciparum adenylosuccinate synthetase: insights into enzyme catalysis and activation (2010), Biochim. Biophys. Acta, 1804, 1996-2002.
[Blundell 2013] Blundell, R.D.; Williams, S.J.; Morrow, C.A.; Ericsson, D.J.; Kobe, B.; Fraser, J.A. Purification, crystallization and preliminary X-ray analysis of adenylosuccinate synthetase from the fungal pathogen Cryptococcus neoformans (2013), Acta Crystallogr. Sect. F, 69, 1033-1036.
[Mehrotra 2007] Mehrotra, S.; Balaram, H. Kinetic characterization of adenylosuccinate synthetase from the thermophilic archaea Methanocaldococcus jannaschii (2007), Biochemistry, 46, 12821-12832.
[Vemparala 2011] Vemparala, S.; Mehrotra, S.; Balaram, H. Role of loop dynamics in thermal stability of mesophilic and thermophilic adenylosuccinate synthetase: a molecular dynamics and normal mode analysis study (2011), Biochim. Biophys. Acta, 1814, 630-637.
[Mehrotra 2012] Mehrotra, S.; B Ningappa, M.; Raman, J.; Anand, R.P.; Balaram, H. Mutational analysis of cysteine 328 and cysteine 368 at the interface of Plasmodium falciparum adenylosuccinate synthetase (2012), Biochim. Biophys. Acta, 1824, 589-597.
[Nomura 2014] Nomura, Y.; Nozawa, A.; Tozawa, Y. Biochemical analyses of ppGpp effect on adenylosuccinate synthetases, key enzymes in purine biosynthesis in rice (2014), Biosci. Biotechnol. Biochem., 78, 1022-1025 .